MNXR163461: aromatic aldoxime N-monooxygenase

Reaction: 1-aci-nitro-2-(phenyl)ethane + [Oxidized NADPH---hemoprotein reductase] + H2O = (E)-phenylacetaldehyde oxime + [Reduced NADPH---hemoprotein reductase] + O2
Not balanced or not checked.
EC numbers: 1.14.14.45 (aromatic aldoxime N-monooxygenase)

The same reaction in each source database:
- KEGG R11738: (E)-Phenylacetaldoxime + [Reduced NADPH---hemoprotein reductase] + Oxygen <=> 1-aci-Nitro-2-phenylethane + [Oxidized NADPH---hemoprotein reductase] + H2O
